Signal transduction mediated by the extracellular calcium-sensing receptor (CaR)
Recent advances in understanding the extracellular calcium-sensing receptor. Matilde Colella, et al. F1000Res. 2016;5:F1000 Faculty Rev-2535. PMC5074356, F1

Schematic of the dimeric extracellular CaR at the plasma membrane. A complex network of intracellular transduction cascades is activated by numerous orthosteric agonists or allosteric modulators converging either on the bi-lobed venus-flytrap domain or on the seven transmembrane domain of the CaR. For clarity, two G-protein-coupled receptors (GPCRs) are shown; this is not meant to imply that the ligands depicted are linked preferentially to a particular intracellular signaling pathway, although see section in text on biased agonism. Abbreviations: AA, arachidonic acid; AC, adenylate cyclase; Akt, protein kinase B; ATP, adenosine triphosphate; CaM, calmodulin; CaMK, Ca 2+/calmodulin-dependent protein kinase; cAMP, cyclic AMP; DAG, diacylglycerol; eNOS, endothelial nitric oxide synthase; ER, endoplasmic reticulum; ERK 1/2, extracellullar-signal-regulated kinase; Gα s, Gα i, Gα q, Gα 12/13, α subunits of the s-, i-, q-, and 12/13-type heterotrimeric G-proteins, respectively; iNOS, inducible nitric oxide synthase; IP 3, inositol-1,4,5-trisphosphate; JNK, Jun amino-terminal kinase; MAPK, mitogen-activated protein kinase; MEK, MAPK kinase; NO, nitric oxide; p38, p38 mitogen-activated protein kinase; PA, phosphatidic acid; PHP, pharmacoperones; PI3K, phosphatidylinositol 3-kinase; PI4K, phosphatidylinositol 4-kinase; PIP 2, phosphatidylinositol 4,5-bisphosphate; PKC, protein kinase C; PLA 2, phospholipase A2; PLC, phospholipase C; PLD, phospholipase D; RhoA, Ras homolog gene family, member A; SOC, store-operated Ca 2+ channel.

Possible Homo sapiens genes, matched automatically to the figure's text: RHOA, CA1, CAT
Possible Mus musculus genes, matched automatically to the figure's text: soc, Rhoa, ac, Cat
